mir-199a
Signalling relations curated in SPIKE. Organism: Homo sapiens.

- Family with members: MIR199A1, MIR199A2
- Downstream: mir-199a inhibits (-) IKBKB [Chen 2008, PMID 18408758]
- Downstream: mir-199a inhibits (-) MET [Kim 2008, PMID 18456660]